# ITPR3
Organism: Homo sapiens
Identifier: Q14573
Protein name: Inositol 1,4,5-trisphosphate-gated calcium channel ITPR3

Regulation collected from pathway and interaction resources:
Signalling regulators without a cited paper, each activates ITPR3: PRKACA [KEGG]
NEUROD2 (Neurogenic differentiation factor 2) induces transcription of ITPR3 [GOA; PMID 10098882]
Binding partners, no direction known: ITPR1 [BioGRID, HPRD; PMID 7559486]; TRPC1 [HPRD, TRIP; PMID 10980191, 11290752, 14505576, 15654973, 19052258]; TRPC4 [HINT, HPRD, Lit-BM-17; PMID 11163362, 11290752]; TRPC6 [HINT, HPRD; PMID 10611319, 11290752]

Intercellular roles and location: intracellular, receptor, transmembrane